# FCRL3 (Fc receptor like 3)

Organism: Homo sapiens
Source: PhosphoSitePlus regulatory sites

Modified sites with a known effect (3):
- Y650 phosphorylation: PMELEPMySNVNPGD | function: molecular association, regulation | protein binding: ZAP70 (induced) | PMID 12051764
- Y662 phosphorylation: PGDSNPIySQIWSIQ | function: molecular association, regulation | protein binding: ZAP70 (induced) | PMID 12051764
- Y692 phosphorylation: HEELTVLySELKKTH | function: molecular association, regulation | protein binding: SHP-1 (induced) | PMID 12051764

Protein type: Adaptor/scaffold; Membrane protein, integral
UniProt: Q96P31
